D-histidine 2-aminobutanoyltransferase
Rhea reaction RHEA:59088

Enzyme classification: EC 2.5.1.152, D-histidine 2-aminobutanoyltransferase
Equation: D-histidine + S-adenosyl-L-methionine = (2S)-2-amino-4-{[(1R)-1-carboxy-2-(1H-imidazol-4-yl)ethyl]amino}butanoate + S-methyl-5'-thioadenosine + H(+)
Left side:
- D-histidine [D-histidine zwitterion]: CHEBI:142967; formula C6H9N3O2, charge 0; SMILES [NH3+][C@H](Cc1c[nH]cn1)C(=O)[O-]
- S-adenosyl-L-methionine [S-adenosyl-L-methionine zwitterion]: CHEBI:59789; formula C15H23N6O5S, charge 1; SMILES C[S+](CC[C@H]([NH3+])C(=O)[O-])C[C@H]1O[C@@H](n2cnc3c(N)ncnc32)[C@H](O)[C@@H]1O
Right side:
- (2S)-2-amino-4-{[(1R)-1-carboxy-2-(1H-imidazol-4-yl)ethyl]amino}butanoate [N-[(3S)-3-amino-3-carboxypropyl]-D-histidine dizwitterion]: CHEBI:141808; formula C10H16N4O4, charge 0; SMILES [NH3+][C@@H](CC[NH2+][C@H](Cc1c[nH]cn1)C(=O)[O-])C(=O)[O-]
- S-methyl-5'-thioadenosine [5'-S-methyl-5'-thioadenosine]: CHEBI:17509; formula C11H15N5O3S, charge 0; SMILES CSC[C@H]1O[C@@H](n2cnc3c(N)ncnc32)[C@H](O)[C@@H]1O
- H(+) [hydron]: CHEBI:15378; formula H, charge 1; SMILES [H+]
Reaction SMILES (left to right): [NH3+][C@H](CC1=CNC=N1)C(=O)[O-].C[S+](CC[C@H]([NH3+])C(=O)[O-])C[C@H]1O[C@@H](N2C=NC3=C2N=CN=C3N)[C@H](O)[C@@H]1O>>[NH3+][C@@H](CC[NH2+][C@H](CC1=CNC=N1)C(=O)[O-])C(=O)[O-].CSC[C@H]1O[C@@H](N2C=NC3=C2N=CN=C3N)[C@H](O)[C@@H]1O.[H+]
Status: approved, chemically balanced.
Cross-references: MetaCyc RXN-19817

Enzymes curated in Swiss-Prot (1 proteins, 1 organisms):
- Staphylococcus aureus (strain Mu50 / ATCC 700699): cntL, D-histidine 2-aminobutanoyltransferase (A0A0H3JXA8; physiological direction left-to-right; experimental; PMID:27230378, PMID:29091735)

Literature: PMID:27230378
